Pathway: L-histidine degradation into L-glutamate
Organism: Streptococcus pyogenes serotype M3 (strain SSI-1)

Class: Amino-acid degradation

Sub-pathway: N-formimidoyl-L-glutamate from L-histidine
Step 1 of 3: Histidine ammonia-lyase, gene hutH (SPs1776), UniProt P0DB75, EC 4.3.1.3
  L-histidine = trans-urocanate + NH4(+) [RHEA:21232]
  Location: Cytoplasm
  Evidence for the pathway: by sequence model
Step 3 of 3: Imidazolonepropionase, gene hutI (SPs1769), UniProt P0DB77, EC 3.5.2.7
  4-imidazolone-5-propanoate + H2O = N-formimidoyl-L-glutamate [RHEA:23660]
  Cofactors: Zn(2+), Fe(3+)
  Location: Cytoplasm
  Function: Catalyzes the hydrolytic cleavage of the carbon-nitrogen bond in imidazolone-5-propanoate to yield N-formimidoyl-L-glutamate. It is the third step in the universal histidine degradation pathway.
  Evidence for the pathway: by sequence model

Sub-pathway: L-glutamate from N-formimidoyl-L-glutamate (hydrolase route)
Step 1 of 1: Formimidoylglutamase, gene hutG (SPs1777), UniProt P0CZ67, EC 3.5.3.8
  N-formimidoyl-L-glutamate + H2O = formamide + L-glutamate [RHEA:22492]
  Cofactors: Mn(2+)
  Evidence for the pathway: by sequence model
